cellobiose dehydrogenase (acceptor)
Rhea reaction RHEA:23484

Enzyme classification: EC 1.1.99.18, cellobiose dehydrogenase (acceptor)
Equation: D-cellobiose + A = D-cellobiono-1,5-lactone + AH2
Participants:
- D-cellobiose [cellobiose]: CHEBI:17057; formula C12H22O11, charge 0; SMILES OC[C@H]1O[C@@H](O[C@H]2[C@H](O)[C@@H](O)C(O)O[C@@H]2CO)[C@H](O)[C@@H](O)[C@@H]1O
- A [hydrogen acceptor]: CHEBI:13193; formula R, charge 0; SMILES *
- D-cellobiono-1,5-lactone [cellobiono-1,5-lactone]: CHEBI:17863; formula C12H20O11, charge 0; SMILES O=C1O[C@H](CO)[C@@H](O[C@@H]2O[C@H](CO)[C@@H](O)[C@H](O)[C@H]2O)[C@H](O)[C@H]1O
- AH2 [hydrogen donor]: CHEBI:17499; formula H2R, charge 0; SMILES [H]*[H]
Reaction SMILES (left to right): OC[C@H]1O[C@@H](O[C@H]2[C@H](O)[C@@H](O)C(O)O[C@@H]2CO)[C@H](O)[C@@H](O)[C@@H]1O.*>>O=C1O[C@H](CO)[C@@H](O[C@@H]2O[C@H](CO)[C@@H](O)[C@H](O)[C@H]2O)[C@H](O)[C@H]1O.[H]*[H]
Status: approved, chemically balanced.
Gene Ontology function: GO:0047735 cellobiose dehydrogenase (acceptor) activity
Cross-references: MetaCyc CELLOBIOSE-DEHYDROGENASE-ACCEPTOR-RXN; KEGG R01443
General form of 1 reaction(s):
- D-cellobiose + O2 = D-cellobiono-1,5-lactone + H2O2 (RHEA:59316)

Enzymes curated in Swiss-Prot (1 proteins, 1 organisms):
- Phanerodontia chrysosporium (White-rot fungus) (Sporotrichum pruinosum): CDH-1, Cellobiose dehydrogenase (Q01738)

Literature: PMID:11282631, PMID:7144569, PMID:11786022, PMID:7103940, PMID:12686420
